The mechanism
Highlight article: Telmisartan improves myocardial remodeling by inhibiting leptin autocrine activity and activating PPARγ. Hui Chen, et al. Exp Biol Med (Maywood). 2020 Apr;245(7):654-666. PMC7153214, Figure 6

Schematic illustration of the mechanism. Ang II stimulates leptin autocrine activity in cardiac fibroblasts by promoting AP-1 nuclear translocation via the AT1R-ROS-ERK1/2 pathway. Leptin induces collagen metabolism disorder in cardiac fibroblasts via the JAK2/STAT3-TGFβ1/smad3 signaling pathway. Telmisartan improves myocardial remodeling by inhibiting leptin autocrine activity induced by Ang II, and by inhibiting phosphorylation of the leptin downstream signal STAT3 by activating PPAR-γ. Ang II: angiotensin II; AT1R: angiotensin II type 1 receptor; AP-1: activation protein 1. (A color version of this figure is available in the online journal.)

Automatic matches of the figure's words to Homo sapiens gene names (unchecked): SMAD3, JAK2, STAT3
